ORMDL1 (Homo sapiens): relations recorded in Comparative Toxicogenomics Database
Gene-to-gene relations here were derived automatically, often by joining two papers through a shared chemical. They need not mean that one gene acts on the other.

ORMDL1 has its expression controlled by INS [PMID 28628672].
ORMDL1 is affected by 3-isobutyl-1-methyl-7H-xanthine [PMID 28628672]; aflatoxin B1 [PMID 27153756]; bisphenol A [PMID 28628672, 31601247]; copper(II) sulfate [PMID 19549813]; cyclosporin A [PMID 20106945]; dexamethasone [PMID 28628672]; dicrotophos [PMID 28302478]; disodium selenite [PMID 18175754]; doxorubicin [PMID 29803840]; indometacin [PMID 28628672]; leflunomide [PMID 28988120]; mercury dichloride [PMID 27188386]; sodium arsenite [PMID 34032870]; valproic acid [PMID 23179753, 25979313, 29154799].